D-Arabinose 5-phosphate
KEGG compound C01112

[Properties]
- Formula: C5H11O8P
- Exact mass: 230.0192
- Mol weight: 230.11

[Reactions]
- D-Arabinose 5-phosphate <=> D-Ribulose 5-phosphate (R01530, EC 5.3.1.13)
- ATP + D-Arabinose <=> ADP + D-Arabinose 5-phosphate (R01573, EC 2.7.1.54)
- 3-Deoxy-D-manno-octulosonate 8-phosphate + Orthophosphate <=> Phosphoenolpyruvate + D-Arabinose 5-phosphate + H2O (R03254, EC 2.5.1.55)

[Pathways]
- O-Antigen nucleotide sugar biosynthesis (map00541)
- Metabolic pathways (map01100)
- Biosynthesis of nucleotide sugars (map01250)

[Modules]
- CMP-KDO biosynthesis, ribulose-5P => CMP-KDO (M00063)

[Cross-references]
- CAS: 13137-52-5
- PubChem: 4344
- ChEBI: 16241
- J-GLOBAL: J652.796E
